# NrdR - Nocardiaceae

Organism: Nocardiaceae
Source: RegPrecise 3
Regulator type: Transcription factor
Regulation mode: repressor
Genomes: Rhodococcus sp. RHA1 (4 genes); Rhodococcus erythropolis PR4 (4 genes); Nocardia farcinica IFM 10152 (4 genes); Rhodococcus opacus B4 (4 genes)
Most common sites: CCACTAGGTGTAGTGT, TCACAACATCTCGGGT, TCACAACATCTCGCGT, TCGCAACATGTCGTGT, ACACAACACCTTGTGT, ACACAACGAGTAGTGT

Regulated gene orthologs, most conserved first:
- nrdH (Glutaredoxin-like protein NrdH, required for reduction of Ribonucleotide reductase class Ib): 4 of 4 genomes (RHA1_ro06439, RER_23500, nfa43090, ROP_64920)
- nrdI (Ribonucleotide reduction protein NrdI): 4 of 4 genomes (RHA1_ro06440, RER_23510, nfa43080, ROP_64930)
- nrdF (Ribonucleotide reductase of class Ib (aerobic), beta subunit (EC 1.17.4.1)): 4 of 4 genomes (RHA1_ro06442, RER_23530, nfa42980, ROP_64950)
- nrdE (Ribonucleotide reductase of class Ib (aerobic), alpha subunit (EC 1.17.4.1) @ intein-containing): 3 of 4 genomes (RHA1_ro06441, RER_23520, ROP_64940)
- nrdEF (Ribonucleotide reductase of class Ib (aerobic), alpha subunit (EC 1.17.4.1) / Ribonucleotide reductase of class Ib (aerobic), beta subunit (EC 1.17.4.1)): 1 of 4 genomes (nfa43070)

Biological process: Deoxyribonucleotide biosynthesis
Effector: Deoxyribonucleotides
Regulator family: NrdR
